Kinetic measurements of one enzymatic reaction
Escherichia coli: pseudouridine kinase (EC 2.7.1.83), psuK (P30235). Source: Molecular identification of pseudouridine-metabolizing enzymes (PMID 18591240).
  - forward direction; cofactor Mg2+; recombinant; 30 °C; concentration(Mg2+) 0.001 M, concentration(ATP) 0.0005 M, concentration(Pseudouridine) 0 to 0.0005 M, Km(Pseudouridine) 0.00012 M
  - forward direction; cofactor Mg2+; recombinant; 30 °C; concentration(Mg2+) 0.001 M, Km(ATP) 0.00033 M, concentration(Pseudouridine) 0.0002 M, concentration(ATP) 0 to 0.0005 M

Reaction: ATP + Pseudouridine <-> ADP + Pseudouridine 5'-phosphate (SABIO-RK)